Reaction class: C3b-C6a:N3a+*+*-*+O6a+O6a:R-R
KEGG reaction class RC00325 (atom-type changes at the reaction centre, the different atoms and the matched atoms)

Substrate-product pairs
* Carboxylate / Nitrile

Reactions
* Nitrile + 2 H2O <=> Carboxylate + Ammonia (R00540)

Orthologs
* nitrilase [EC:3.5.5.1] (K01501)
